MNXR130370: putrescine carbamoyltransferase

Reaction: carbamoyl phosphate (MNXM138) + spermine (MNXM408) = N-Carbamoylspermine (MNXM168527) + 4 H(+) (MNXM1) + phosphate (MNXM9)
Mass and charge balanced.
Compounds:
- carbamoyl phosphate (MNXM138; chebi:58228), CH2NO5P, charge -2, SMILES [H]N([H])C(=O)OP(=O)([O-])[O-]
- spermine (MNXM408; chebi:45725), C10H30N4, charge 4, SMILES [NH3+]CCC[NH2+]CCCC[NH2+]CCC[NH3+]
- N-Carbamoylspermine (MNXM168527; sabiorkM:26340), C11H27N5O, charge 0, SMILES N=C(O)NCCCNCCCCNCCCN
- H(+) (MNXM1; mnx:PROTON), H, charge 1, SMILES [H+]
- phosphate (MNXM9; chebi:43474), HO4P, charge -2, SMILES [H]OP(=O)([O-])[O-]
EC numbers: 2.1.3.6 (putrescine carbamoyltransferase)

The same reaction in each source database:
- SABIO-RK 11272: Carbamoyl phosphate + Spermine = Phosphate + N-Carbamoylspermine
